SCAMP
Organism: Homo sapiens
Source: UniProt family, family

Members (5):
SCAMP1, SCAMP2, SCAMP3, SCAMP4, SCAMP5